Pathway figure: Transcriptome Analysis Reveals Comprehensive Insights into the Early Immune Response of Large Yellow Croaker (Larimichthys crocea) Induced by Trivalent Bacterial Vaccine
Paper: Transcriptome Analysis Reveals Comprehensive Insights into the Early Immune Response of Large Yellow Croaker (Larimichthys crocea) Induced by Trivalent Bacterial Vaccine. Xin Zhang, et al. PLoS One. 2017;12(1):e0170958. PMC5279777, F3
Possible Homo sapiens genes, matched automatically to the figure's text: NLRP1, NLRP3, IRAK4, RHOA, TRAF6, TAB2, CCL4

Caption: The predicted pathway was constructed based on the references [, ]and the knowledge of mammalian species. Red background indicates significantly up-regulated expression, and yellow background indicates no significant differential expression. The arrows represent promotion, the solid lines indicate direct relationships between genes, and the dashed lines indicate that more than one step is involved in the process. After binding to flagellin, TLR5M triggers sequential recruitment of MyD88, members of IRAK (interleukin-1 receptor-associated kinase) family and TRAF6 that resulted in activation of nuclear factor NF- κB and AP-1, thus inducing production of inflammatory cytokines such as IL-1β, IL-6, IL-12, and TNF-α. After recognizing corresponding ligands (LPS, Muramyl Dipeptide, or bacterial RNA), NLRP1 or NLRP3 can bind with their adaptor proteins ASC and capase-1 to form the inflammasome complex, and the latter promotes cleavage and secretion of biologically active pro-inflammatory cytokine IL-1β.
